# MEN1
Type: protein
Organism: Homo sapiens
Identifier: O00255
Protein name: Menin

Targets:
MEN1 up-regulates Proliferation (phenotype) (indirect). PMID 16415155
MEN1 down-regulates TERT (indirect). PMID 12837246
MEN1 up-regulates FANCD2 by binding. PMID 12874027
MEN1 up-regulates the activity of KMT2A by binding. PMID 15640349
MEN1 up-regulates the activity of MLL Fusion (fusion protein) by binding. PMID 16239140
MEN1 up-regulates the activity of MLL-AF4 (fusion protein) by binding. PMID 16239140
MEN1 up-regulates the activity of MLL-AF9 (fusion protein) by binding. PMID 16239140
MEN1 up-regulates the activity of MLL-ENL (fusion protein) by binding. PMID 16239140
MEN1 down-regulates NfKb-p65/p50 (complex) by binding. PMID 11526476
MEN1 down-regulates RELA by binding; target in NfKb-p65/p50. PMID 11526476
MEN1 increases the expression of HOXA9 by methylation. PMID 16415155
MEN1 increases the expression of CDKN1B by transcriptional regulation (indirect). PMID 15640349
MEN1 increases the expression of CDKN2C by transcriptional regulation (indirect). PMID 15640349